A pathway in Anopheles gambiae.

Steps of the pathway:
- P. berghei leads to (PGRPS1 (LOC1271702), PGRPS2 (LOC1276948), PGRPS3 (LOC1276947))
- (PGRPS1 (LOC1271702), PGRPS2 (LOC1276948), PGRPS3 (LOC1276947)) leads to CLIPB13 (LOC1275070)
- CLIPB13 (LOC1275070) leads to CLIPC8
- CLIPC8 leads to SPZ2
- SPZ2 leads to Toll
- Toll leads to Myd88
- Myd88 leads to TUBE (LOC4577000)
- TUBE (LOC4577000) leads to PELLE (pll) {PolyUb}
- PELLE (pll) {PolyUb} leads to TRAF6 (Traf-like)
- TRAF6 (Traf-like) leads to REL1 (dl) (inhibited by CACT {PolyUb})
- REL1 (dl) leads to REL1 (dl) [nucleus]
- REL1 (dl) [nucleus] leads to Upregulation of Immune Genes [nucleus]
- P. falciparum leads to PGRPLC (LOC1274909)
- PGRPLC (LOC1274909) leads to IMD {PolyUb}
- IMD {PolyUb} leads to FADD
- UPD leads to 2xSTAT2 (Stat92E):2xDOME complex
- 2xSTAT2 (Stat92E):2xDOME complex leads to 2xSTAT (Stat92E) complex
- 2xSTAT (Stat92E) complex leads to 2xSTAT (Stat92E) complex
- 2xSTAT (Stat92E) complex -> Effector Genes [nucleus] (transcription/translation)
- P.vivax leads to 2xSTAT2 (Stat92E):2xDOME complex
- Socs inhibits 2xSTAT2 (Stat92E):2xDOME complex
- Effete:Uev1a:IAP2 (LOC1270611):Bendless complex inhibits CASPL1 (LOC3291408) {PolyUb}:Dredd complex
- Pellino leads to PELLE (pll) {PolyUb}
- PIAS inhibits 2xSTAT (Stat92E) complex
- Tab2:Tak1 complex <-> IMD {PolyUb} (catalysed by CASPL1 (LOC3291408) {PolyUb}:Dredd complex; inhibited by Caspar)
- Tab2:Tak1 complex leads to IKK1 (IKKbeta) {PolyUb}:IKK2 complex
- Tab2:Tak1 complex leads to JNK
- IKK1 (IKKbeta) {PolyUb}:IKK2 complex leads to REL2
- REL2 leads to Relish [nucleus]
- Relish [nucleus] -> Effector Genes [nucleus] (transcription/translation)

Also drawn, without a connecting line: JAK

Gene products (24): IKKbeta, LOC1271702, Traf-like, imd, Uev1A, LOC3291408, dl, LOC1270611, Relish, LOC4577000, Stat92E, pll, SPZ2, cact, dome, LOC1274909, LOC1275070, Fadd, LOC1276948, LOC1276947, Myd88, Rel, Tab2, Tak1

Pathway name: Toll, IMD, JAK/STAT pathways for immune response to pathogens
Anopheles gambiae pathway, WikiPathways WP3856
Classified as: immune response pathway

The presence P. berghei signals proteins Toll Pathway through proteins PGRP-S, CLIPB13, CLIPC8, and SPZ2. Toll activates death domain-containing molecules (MyD88, Tube, Pelle). Pellino ubiquinates Pelle which allows TRAF to activate REL1 by the ubiquitination of cactus. REL1 translocates to nucleus to upregulate immune genes. The IMD pathway is activated by presence of P. faciparum that starts a cascade of activation of Fadd, Dredd, Tak1/Tab2 coomplex and leads to the activation, translocation, and effector gene promotion of Relish. The Effete/Uev1a/Bendless/IAP2 inhibits the CASPL1/Dredd complex. The JAK/STAT pathway is activated by presence of P. vivax and unpaired gene particles binding to dome/JAK/STAT complex leading to the actIvation of the STAT complex which translocates to the nucleus to promote transcription of effector genes. This pathway was taken from Figure 2B of Severo et al.

Diagram labels: Toll Pathway; IMD Pathway; JAK/STAT Pathway; Phosphorylation; Promote Ubiquitin Binding
Notes on components:
- TRAF6 (Traf-like): TRAF not specified
- Effete: Identifier Not Found
- Uev1a: Identifier Not Found
- REL1 (dl): Dorsal Not Specified
- Caspar: Identifier Not Found
- IKK2: Identifier Not Found
- Bendless: Identifier Not Found
- CLIPC8: Identifier Not Found
References:
- Severo MS et al. (2013) The 'ubiquitous' reality of vector immunology. Cell Microbiol. PMID 23433059